C1b-C1c:*-C6a:C1c+O1a-C1c+O1a
KEGG reaction class RC00594 (atom-type changes at the reaction centre, the different atoms and the matched atoms)

Substrate-product pairs
D-Glycerate / (R,R)-Tartaric acid

Reactions
(R,R)-Tartaric acid <=> D-Glycerate + CO2 (R01751)

Orthologs
tartrate dehydrogenase/decarboxylase / D-malate dehydrogenase [EC:1.1.1.93 4.1.1.73 1.1.1.83] (K07246)
